# transient receptor potential cation channel subfamily C member 5
KEGG ortholog K04968
Symbol: TRPC5

## Pathways
- Axon guidance (map04360)
- map04900 (map04900)
- GnRH secretion (map04929)

## Functional classification
- KEGG Orthology (KO) > Brite Hierarchies > Protein families: metabolism > Protein phosphatases and associated proteins
- KEGG Orthology (KO) > Brite Hierarchies > Protein families: signaling and cellular processes > Ion channels
- Protein phosphatases and associated proteins > Protein serine/threonine phosphatases > Phosphoprotein phosphatases (PPPs) > Protein phosphatase-1 > PP1-interacting proteins (PIPs)
- Ion channels > Voltage-gated cation channels > Transient receptor potential channel (TRP)

## Genes in model organisms
- Homo sapiens (human): TRPC5
- Mus musculus (house mouse): Trpc5
- Rattus norvegicus (rat): Trpc5
- Danio rerio (zebrafish): trpc5a, trpc5b

## Cross-references
- GO: 0015279
- TC: 1.A.4.1.7

## References
- Shimizu S et al. Ca2+-calmodulin-dependent myosin light chain kinase is essential for activation of TRPC5 channels expressed in HEK293 cells. J Physiol 570:219-35 (2006) PMID:16284075
